Caption: Integration of metabolite and protein dynamics in a biochemical pathway map. (a) Seed coat. (b) Embryo. (c) Endosperm. (d) Cavity fluid. Metabolites are written in black letters; enzymes are written in red letters. Levels of metabolites and proteins were averaged over three biological replicates after normalization. Four consecutive squares from left to right indicates four developmental stages (12, 15, 20, and 26 days after anthesis). Values of metabolite levels from minimal to maximal are colored from blue to red and protein concentrations are colored from white to green. Metabolites identified by GC‐MS are written in black; metabolites not identified by GC‐MS are written in blue. ALAT, alanine aminotransferase; AK‐HSDH, bifunctional aspartokinase/homoserine dehydrogenase I; AsnS, asparagine synthetase; AspAT, aspartate aminotransferase; GDH, glutamate dehydrogenase; GOGAT, glutamate synthase; GS, glutamine synthetase; HSK, homoserine kinase; THRS, threonine synthase.
Paper: Spatial distribution of proteins and metabolites in developing wheat grain and their differential regulatory response during the grain filling process. Shuang Zhang, et al. Plant J. 2021 Aug;107(3):669-687. PMC9291999, F6
Pathway figure: Spatial distribution of proteins and metabolites in developing wheat grain and their differential regulatory response during the grain filling process
